Tnfrsf1b
Organism: Mus musculus
Protein name: Tumor necrosis factor receptor superfamily member 1B

Receptors in cell-cell communication lists:
1. Il17rd (Interleukin-17 receptor D): listed by ConnectomeDB2025; inferred from the human pair; PMID 25378394